Central autonomic network structures, the autonomic nervous system, and the neocortex are highly connected and involved in visceral information processing
Rewiring the Brain Through the Gut: Insights into Microbiota–Nervous System Interactions. Ilinca Savulescu-Fiedler, et al. Curr Issues Mol Biol. 2025 Jul;47(7). PMC12293201, F1

The central autonomic network structures, the autonomic nervous system, and the neocortex are highly connected and involved in visceral information processing. Visceral information is transmitted via the spinal and cranial pathways to various structures belonging to the central autonomic networks (CANs), between which reciprocal connections exist as well as connections with the hypothalamic-pituitary-adrenal (HPA) axis, the autonomic nervous system (ANS), and the prefrontal cortex (PFC). Visceral information transmitted through the spinal pathway reaches primarily the insular cortex, while information transmitted via the cranial pathway is directed to the nucleus of the solitary tract (NST)
